Network analysis of genes significantly modulated in response to mood stabilisers
Molecular signatures of mood stabilisers highlight the role of the transcription factor REST/NRSF. Alix Warburton, et al. J Affect Disord. 2015 Feb 1;172:63-73. PMC4271744, F1

Network analysis of genes significantly modulated in response to mood stabilisers. Genes shown to be significantly up or down regulated in human SH-SY5Y cells in response to 1 h treatment with the mood stabilisers sodium valproate and lithium were uploaded into MetaCore™ for network analysis. The gene list was analysed under the Build Network feature using the Transcription Factor Targets Modelling algorithm. Seed nodes from which the network was built upon are encompassed by a large circle; blue circles represent genes from the experimental data, green circles represent molecules from which the pathway is expanded from and red circles represent molecules on which the pathway terminates. Genes uploaded from the experimental data are also marked with a smaller circle in their top right hand corner; red circles represent genes that were significantly up-regulated, whereas blue circles represent genes significantly down-regulated. Connecting arrows indicate interactions; green arrows represent activation, red arrows represent inhibition and blue arrows are unspecified. Overlaid cyan lines represent canonical pathways. Gene names/symbols within the network from top to bottom, left to right: Neuregulin 1, Dopamine D3 receptor, RELN, ErbB3, ErbB2, EGFR, Shc, GRB2, MEK1/2, c-Raf-1, GAD1 PAFAH gamma, SOS, c-Src, H-Ras, ERK1/2, NRSF, SP3, c-Myc, ESR1 (nuclear), c-Fos, c-Jun/c-Fos, JunD/c-Fos, RARalpha, PR (nuclear) c-Jun, and AP-1. (For interpretation of the references to colour in this figure legend, the reader is referred to the web version of this article.)

Text mining of the figure suggests these Homo sapiens genes: GRB2, HRAS, SP3, ESR1, JUND
Text mining of the figure suggests these Mus musculus genes: Grb2, Sp3, Esr1, Jund, Rara, pr
